# Zygomycosis
KEGG disease H01503
Category: Fungal infectious disease

The class Zygomycetes is divided into two orders, Mucorales and Entomophthorales. These two orders produce different infections. Genera from the order Mucorales cause an angioinvasive infection called mucormycosis. Mucormycosis can present as rhinocerebral, pulmonary, disseminated, cutaneous and gastrointestinal involvement. Genera from the order Entomophthorales cause a chronic subcutaneous infection called entomophthoramycosis in immunocompetent patients.

## Pathogens
* Mucor racemosus
* Mucor circinelloides
* Mucor ramosissimus
* Mucor indicus
* Mucor hiemalis
* Rhizopus arrhizus
* Rhizopus rhizopodiformis
* Rhizopus azygosporus
* Rhizopus stolonifer
* Rhizopus schipperae
* Rhizopus microsporus
* Rhizomucor pusillus
* Absidia corymbifera
* Apophysomyces elegans
* Cunninghamella bertholletiae
* Saksenaea vasiformis
* Cokeromyces recurvatus
* Basidiobolus ranarum
* Conidiobolus coronatus
* Conidiobolus incongruus

## Drugs
* Amphotericin B

## Subgroups
* Entomophthoramycosis
* Mucormycosis

## Classification
* Human diseases in ICD-11 classification > 01 Certain infectious or parasitic diseases > Mycoses > 1F21  Basidiobolomycosis
* Human diseases in ICD-11 classification > 01 Certain infectious or parasitic diseases > Mycoses > 1F26  Conidiobolomycosis
* Human diseases in ICD-11 classification > 01 Certain infectious or parasitic diseases > Mycoses > 1F2C  Mucormycosis
* Genome-based classification of infectious diseases > Fungal infections (mycosis) > Infections caused by other fungi

## Cross-references
* ICD-11: 1F2C 1F21 1F26
* MeSH: D020096
* MedlinePlus: 000649

## References
* Prabhu RM and Patel R. Mucormycosis and entomophthoramycosis: a review of the clinical manifestations, diagnosis and treatment. Clin Microbiol Infect 10 Suppl 1:31-47 (2004) PMID:14748801 [description, pathogen]
* Pagano L et al. ZYGOMYCOSIS: current approaches to management of patients with haematological malignancies. Br J Haematol 146:597-606 (2009) doi:10.1111/j.1365-2141.2009.07738.x
